Source: MiMeDB, the Microbial Metabolites Database

Reactions (main precursor => main product):
1-Methylnicotinamide => 1-Methylnicotinamide; type: n1-methylnicotinamide transport; found in 1 microbe; source VMH
Calcidiol => Calcidiol; type: 25-hydroxyvitamin d3 transport from cytoplasm; found in 1 microbe; source VMH
2-Hydroxybutyric acid => 2-Hydroxybutyric acid; enzyme: solute carrier family 16 (monocarboxylate transporter), member 1; type: 2-hydroxybutyrate symport with proton; found in 1 microbe; source VMH
Hydrogen carbonate => Hydrogen carbonate; enzyme: solute carrier family 4 (sodium bicarbonate cotransporter), member 4; type: bicarbonate transport (na/hco3 1:2 symport); found in 1 microbe; source VMH
2-Methylcitric acid => 2-Methylcitric acid; type: 2-methylcitrate transport via diffusion; found in 1 microbe; source VMH
3,4-Dihydroxyphenylglycol => 3,4-Dihydroxyphenylglycol; type: 3, 4-dihydroxyphenylethyleneglycol transport (diffusion); found in 1 microbe; source VMH
L-Dopa => L-Dopa; enzyme: solute carrier family 16 (aromatic amino acid transporter), member 10; type: 3, 4-dihydroxy-l-phenylalanine transport; found in 1 microbe; source VMH
Methylimidazoleacetic acid => Methylimidazoleacetic acid; type: 3mlda extracellular transport via diffusion; found in 1 microbe; source VMH
4-Nitrophenol => 4-Nitrophenol; type: transport of xenobiotic; found in 1 microbe; source VMH
4-Pyridoxic acid => 4-Pyridoxic acid; type: 4-pyridoxal secretion; found in 1 microbe; source VMH
5-alpha-Dihydrotestosterone glucuronide => 5-alpha-Dihydrotestosterone glucuronide; enzyme: ATP-binding cassette, sub-family C (CFTR/MRP), member 1; type: glucuronidated compound transport; found in 1 microbe; source VMH
Folinic acid => Folinic acid; enzyme: solute carrier family 19 (folate transporter), member 1; type: 5-formyltetrahydrofolate transport via anion exchange; found in 1 microbe; source VMH
5-Hydroxy-L-tryptophan => 5-Hydroxy-L-tryptophan; enzyme: solute carrier family 18 (vesicular monoamine transporter), member 1; type: 5-hydroxy-l-tryptophan secretion via secretory vesicle (atp driven); found in 1 microbe; source VMH
5-Methyltetrahydrofolic acid => 5-Methyltetrahydrofolic acid; enzyme: folate receptor 1 (adult); type: 5-methyltetrahydrofolate transport via receptor binding and protolysis; found in 1 microbe; source VMH
5-Methyltetrahydrofolic acid => 5-Methyltetrahydrofolic acid; enzyme: solute carrier family 19 (folate transporter), member 1; type: 5-methyltetrahydrofolate transport via anion exchange; found in 1 microbe; source VMH
L-Arabitol => L-Arabitol; type: l-arabinitol transport via passive diffusion; found in 1 microbe; source VMH
gamma-Aminobutyric acid => gamma-Aminobutyric acid; enzyme: solute carrier family 6 (neurotransmitter transporter), member 1; type: 4-aminobutyrate reversible transport in via sodium symport (1:2); found in 1 microbe; source VMH
Acetyl-CoA => Acetyl-CoA; enzyme: solute carrier family 33 (acetyl-CoA transporter), member 1; type: acetyl coenzyme a transport; found in 1 microbe; source VMH
Acetone => Acetone; enzyme: solute carrier family 16 (monocarboxylate transporter), member 1; type: acetone transport via proton symport; source VMH
Acetylcholine => Acetylcholine; enzyme: solute carrier family 18 (vesicular acetylcholine transporter), member 3; type: acetylcholine secretion via secretory vesicle (atp driven); source VMH
Adenine => Adenine; enzyme: solute carrier family 29 (equilibrative nucleoside transporter), member 2; type: adenine reversible transport, cytosol; source VMH
Adenosine => Adenosine; enzyme: solute carrier family 29 (equilibrative nucleoside transporter), member 1; type: adenosine faciliated transport in cytosol; source VMH
Adenosine => Adenosine; enzyme: solute carrier family 28 (concentrative nucleoside transporter), member 1; type: adenosine transport (na/adn symport); source VMH
Adenosine diphosphate ribose => Adenosine diphosphate ribose; enzyme: CD38 molecule; type: adpribose transport; source VMH
Epinephrine => ADP; enzyme: solute carrier family 18 (vesicular monoamine transporter), member 1; type: adrenaline secretion via secretory vesicle (atp driven); source VMH
Etiocholanolone glucuronide => ADP; enzyme: ATP-binding cassette, sub-family C (CFTR/MRP), member 1; type: glucuronidated compound transport; source VMH
Oxoglutaric acid => Oxoglutaric acid; enzyme: solute carrier family 13 (sodium-dependent dicarboxylate transporter), member 3; type: akg transport via sodium symport; source VMH
L-Alanine => L-Alanine; enzyme: solute carrier family 1 (neutral amino acid transporter), member 5; type: l-alanine/l-asparagine na-dependent exchange (ala-l in); source VMH
L-Alanine => L-Alanine; enzyme: solute carrier family 1 (glutamate/neutral amino acid transporter), member 4; type: l-alanine/l-cysteine na-dependent exchange (ala-l in); source VMH
D-Alanine => D-Alanine; enzyme: solute carrier family 3 (amino acid transporter heavy chain), member 2; type: l-alanine/glutamine reversible antiport; source VMH
D-Alanine => D-Alanine; enzyme: solute carrier family 3 (amino acid transporter heavy chain), member 2; type: d-alanine/glycine reversible antiport; source VMH
L-Alanine => L-Alanine; enzyme: solute carrier family 3 (amino acid transporter heavy chain), member 2; type: l-alanine/glutamine reversible antiport; source VMH
L-Alanine => L-Alanine; enzyme: solute carrier family 1 (neutral amino acid transporter), member 5; type: l-alanine/l-glutamine na-dependent exchange (ala-l in); source VMH
L-Alanine => L-Alanine; enzyme: solute carrier family 3 (amino acid transporter heavy chain), member 2; type: l-alanine/glycine reversible antiport; source VMH
L-Alanine => L-Alanine; enzyme: solute carrier family 1 (glutamate/neutral amino acid transporter), member 4; type: l-alanine/l-serine na-dependent exchange (ala-l in); source VMH
L-Alanine => L-Alanine; enzyme: angiotensin I converting enzyme 2; type: alanine-sodium symporter; source VMH
L-Alanine => L-Alanine; enzyme: solute carrier family 1 (glutamate/neutral amino acid transporter), member 4; type: l-alanine/l-threonine na-dependent exchange (ala-l in); source VMH
L-Alanine => L-Alanine; enzyme: solute carrier family 38, member 3; type: alanine transport (na, h coupled); source VMH
Androsterone glucuronide => ADP; enzyme: ATP-binding cassette, sub-family C (CFTR/MRP), member 1; type: glucuronidated compound transport; source VMH
Arachidonic acid => Arachidonic acid; enzyme: solute carrier family 27 (fatty acid transporter), member 5; type: fatty acid transport via diffusion; source VMH
L-Arginine => L-Arginine; enzyme: solute carrier family 3 (amino acid transporter heavy chain), member 2; type: arginine/lysine exchanger (arg in); source VMH
L-Arginine => L-Arginine; enzyme: solute carrier family 6 (amino acid transporter), member 14; type: l-arginine transport in via sodium symport; source VMH
Ascorbic acid => Ascorbic acid; enzyme: solute carrier family 23 (ascorbic acid transporter), member 1; type: l-ascorbate transport via proton symport; source VMH
L-Alanine => L-Alanine; enzyme: solute carrier family 1 (neutral amino acid transporter), member 5; type: l-alanine/l-asparagine na-dependent exchange (asn-l in); source VMH
L-Asparagine => L-Asparagine; enzyme: solute carrier family 1 (neutral amino acid transporter), member 5; type: l-cysteine/l-asparagine na-dependent exchange (asn-l in); source VMH
L-Asparagine => L-Asparagine; enzyme: solute carrier family 1 (neutral amino acid transporter), member 5; type: l-glutamine/l-asparagine na-dependent exchange (asn-l in); source VMH
L-Asparagine => L-Asparagine; enzyme: solute carrier family 1 (neutral amino acid transporter), member 5; type: l-serine/l-asparagine na-dependent exchange (asn-l in); source VMH
L-Asparagine => L-Asparagine; enzyme: angiotensin I converting enzyme 2; type: l-asparagine transport in via sodium symport; source VMH
L-Asparagine => L-Asparagine; enzyme: solute carrier family 1 (neutral amino acid transporter), member 5; type: l-threonine/l-asparagine na-dependent exchange (asn-l in); source VMH
L-Asparagine => L-Asparagine; enzyme: solute carrier family 38, member 3; type: asparagine transport (na, h coupled); source VMH
D-Aspartic acid => D-Aspartic acid; enzyme: solute carrier family 1 (neuronal/epithelial high affinity glutamate transporter, system Xag), member 1; type: d-aspartate transport via na, h symport and k antiport; source VMH
L-Aspartic acid => L-Aspartic acid; enzyme: solute carrier family 1 (neuronal/epithelial high affinity glutamate transporter, system Xag), member 1; type: l-aspartate transport via na, h symport and k antiport; source VMH
beta-Alanine => ADP; enzyme: solute carrier family 32 (GABA vesicular transporter), member 1; type: b-alanine secretion via secretory vesicle (atp driven); source VMH
(R)-b-aminoisobutyric acid => (R)-b-aminoisobutyric acid; source VMH
Oxoglutaric acid => Oxoglutaric acid; enzyme: solute carrier family 22 (organic anion transporter), member 6; source VMH

Subsystem: Transport, extracellular